Set: LATERAL_ORGAN_BOUNDARIES_GENE_FAMILY_CLASS_I
Species: Arabidopsis thaliana
Database: PlantGSEA
Description: Lateral Organ Boundaries Gene Family ,Class I
Collection: other

Genes (36):
LBD25, LBD15, LBD27, JLO, ASL1, LBD13, LBD35, LBD2, ASL15, ASL5, LBD29, LBD14, LBD4, LBD31, LBD8, LOB, LBD18, LBD26, LBD5, LBD22, LBD16, LBD28, LBD33, LBD9, LBD20,
ASL9, LBD11, LBD7, LBD23, LBD32, AS2, LBD21, LBD10, LBD24, LBD1, LBD19
